Deficient IFN Signaling by Myeloid Cells Leads to MAVS-Dependent Virus-Induced Sepsis
Deficient IFN Signaling by Myeloid Cells Leads to MAVS-Dependent Virus-Induced Sepsis. Amelia K. Pinto, et al. PLoS Pathog. 2014 Apr;10(4):e1004086. PMC3990718, F9

Myeloid cells that lack signaling (due to Ifnar gene deletion, pharmacological blockade with anti-IFNAR MAbs, or IFN signaling antagonism by viruses) are more susceptible to infection. In the context of WNV infection, increased viral replication results in enhanced RNA PAMP generation, which activates MAVS via recruitment to the mitochondria. This results in downstream activation of IRF-3 and NF-κB and also assembly of the NLRP3 inflammasome. IRF-3 activation and nuclear translocation promotes induction of a limited set of ISGs. NF-κB activation and nuclear translocation promotes expression of pro-inflammatory cytokines (e.g., IL-6 and TNF-α) and chemokines (CCL5 and CXCL10). Soluble TNF-α can modulate endothelial cells function and integrity and also induce complement factor expression in myeloid and hepatic cells, including C3 and factor B. Higher levels of C3 and factor B in the context of increased WNV in plasma results in excessive complement activation (via the alternative pathway), which can liberate the C3a and C5a anaphylatoxins. Along with TNF-α, these promote changes to vascular permeability and tone that result in hypotension and visceral organ (e.g., liver and kidney) damage. Independently, excessive virus infection in restricted tissues (e.g., spleen and LN) can cause organ damage. The pathological effects of this cascade can be mitigated by administration of blocking MAbs to TNF-α or C5.

Text mining of the figure suggests these Homo sapiens genes: C5, IL1B, NLRP3, C3, MAVS, IRF3
